anandamide
Mustela putorius furo, Comparative Toxicogenomics Database, MeSH C078814

Interactions in context:
- anandamide binds to and results in increased activity of CNR1 protein (PMID 17459108)
- anandamide binds to and results in increased activity of TRPV1 protein (PMID 17459108)
